S-adenosyl-L-methionine:2-hydroxyestrone O-methyltransferase
KEGG reaction R04762

Equation:
2-Hydroxyestrone + S-Adenosyl-L-methionine <=> 2-Methoxyestrone + S-Adenosyl-L-homocysteine

Compounds:
* S-Adenosyl-L-methionine (C00019, C15H22N6O5S)
* S-Adenosyl-L-homocysteine (C00021, C14H20N6O5S)
* 2-Hydroxyestrone (C05298, C18H22O3)
* 2-Methoxyestrone (C05299, C19H24O3)

Substrate-product pairs:
* S-Adenosyl-L-methionine / S-Adenosyl-L-homocysteine (RC00003)
* 2-Hydroxyestrone / 2-Methoxyestrone (RC00392)

Pathways:
* Steroid hormone biosynthesis (map00140)

Enzymes:
* catechol O-methyltransferase (EC 2.1.1.6)

Orthologs:
* catechol O-methyltransferase (COMT, TOMT, K00545): human TOMT, COMT, LRTOMT
